# Etiprednol dicloacetate (USAN/INN)
KEGG drug D04100

Properties:
Formula: C24H30Cl2O6
Exact mass: 484.1419
Mol weight: 485.3974

Efficacy:
Anti-inflammatory

Comment:
Corticosteroid

Cross-references:
CAS: 199331-40-3
PubChem: 47206052
LigandBox: D04100
